Voltage-dependent calcium channel gamma-3 subunit (gene CACNG3, UniProt Q0VD05, BMDBP02731)

Organism: Bos taurus
Type: enzyme
General function: Involved in calcium ion transport
Specific function: Regulates the trafficking and gating properties of AMPA-selective glutamate receptors (AMPARs). Promotes their targeting to the cell membrane and synapses and modulates their gating properties by slowing their rates of activation, deactivation and desensitization. Does not show subunit-specific AMPA receptor regulation and regulates all AMPAR subunits. Thought to stabilize the calcium channel in an inactivated (closed) state.

Associated metabolites
Calcium